# Butamirate citrate (USAN)
KEGG drug D03184

[Properties]
- Formula: C18H29NO3. C6H8O7
- Exact mass: 499.2417
- Mol weight: 499.55

[Efficacy]
- Antitussive

[Classification]
- Anatomical Therapeutic Chemical (ATC) classification > R RESPIRATORY SYSTEM > R05 COUGH AND COLD PREPARATIONS > R05D COUGH SUPPRESSANTS, EXCL. COMBINATIONS WITH EXPECTORANTS > R05DB Other cough suppressants > R05DB13 Butamirate

[Comment]
- ATC code: R05DB13
- Chemical structure group: DG01088

[Cross-references]
- CAS: 18109-81-4
- PubChem: 17397338
- LigandBox: D03184
- NIKKAJI: J262.793K
